L-methionine biosynthesis via de novo pathway in Helicobacter pylori (strain ATCC 700392 / 26695) (Campylobacter pylori)

Class: Amino-acid biosynthesis

Sub-pathway: L-homoserine from L-aspartate
Step 1 of 3: Aspartokinase, gene lysC (HP_1229), UniProt O25827, EC 2.7.2.4
  L-aspartate + ATP = 4-phospho-L-aspartate + ADP [RHEA:23776]
Step 2 of 3: Aspartate-semialdehyde dehydrogenase, gene asd (HP_1189), UniProt O25801, EC 1.2.1.11
  L-aspartate 4-semialdehyde + phosphate + NADP(+) = 4-phospho-L-aspartate + NADPH + H(+) [RHEA:24284]
  Function: Catalyzes the NADPH-dependent formation of L-aspartate-semialdehyde (L-ASA) by the reductive dephosphorylation of L-aspartyl-4-phosphate.
  Evidence for the pathway: by sequence model
Step 3 of 3: Homoserine dehydrogenase, gene hom (HP_0822), UniProt P56429, EC 1.1.1.3
  L-aspartate 4-semialdehyde + NADPH + H(+) => L-homoserine + NADP(+) [RHEA:15761]
  L-aspartate 4-semialdehyde + NADH + H(+) => L-homoserine + NAD(+) [RHEA:15757]
  Cofactors: a metal cation
  Evidence for the pathway: by similarity
